Lansoprazole
Homo sapiens, Comparative Toxicogenomics Database, MeSH D064747

Lansoprazole results in increased expression of protein:
- ABCA1, APOE (PMID 20060385)
- CYP1A1, CYP1A2 (PMID 8169844)
- EGFR, TGFA (PMID 9881512)
- CYP3A4 (PMID 9744552)
- FGF21 (PMID 8774986)
- GAST (PMID 7750667)
- POMC (PMID 16524691)

Lansoprazole results in increased expression of mRNA:
- ABCA1, APOE (PMID 20060385)
- CYP1A1, CYP3A4 (PMID 10859152)
- CYP1A2, CYP1B1 (PMID 12623754)
- HAMP (PMID 31669099)
- HMOX1 (PMID 16712795)

Lansoprazole results in decreased activity of protein:
- CYP1A1, CYP1B1 (PMID 33814510)
- CYP2C19 (PMID 21795468)
- PHOSPHO1 (PMID 17227223)

Lansoprazole results in increased activity of protein:
- NR1H2, NR1H3 (PMID 20060385)
- NR1I2 (PMID 25455453)

Lansoprazole results in decreased expression of protein:
- CXCL8 (PMID 15513378)
- FGF2 (PMID 9881512)

Lansoprazole results in decreased expression of mRNA:
- CXCL8 (PMID 15089887)

Lansoprazole results in increased activity of promoter:
- CYP1A1 (PMID 18502397)

Lansoprazole results in increased metabolism of protein:
- CYP2C19 (PMID 21212520)

Lansoprazole binds to protein alternative form:
- MAPT (PMID 20110603)

Interactions in context:
- ABCB1 affects the susceptibility to Lansoprazole (PMID 19238367)
- Lansoprazole inhibits the reaction [Demecolcine results in increased activity of CASP3 protein] (PMID 12530016)
- Lansoprazole inhibits the reaction [CGB3 protein results in increased abundance of Testosterone] (PMID 7589908)
- Lansoprazole metabolite inhibits the reaction [CGB3 protein results in increased abundance of Testosterone] (PMID 7589908)
- CYP2C18 protein results in increased hydroxylation of Lansoprazole (PMID 7870052)
- CYP2C19 affects the reaction [Lansoprazole affects the susceptibility to Tacrolimus] (PMID 15285851)
- CYP2C19 affects the susceptibility to [Tacrolimus co-treated with Lansoprazole] (PMID 17377957)
- CYP2C19 gene affects the susceptibility to Lansoprazole (PMID 11929404, 15963082)
- CYP2C19 gene mutant form affects the susceptibility to [Lansoprazole co-treated with Tacrolimus] (PMID 15010519)
- CYP2C19 gene polymorphism affects the susceptibility to Lansoprazole (PMID 9272410)
- CYP2C19 gene polymorphism results in decreased metabolism of Lansoprazole (PMID 19814645)
- CYP2C19 protein affects the metabolism of Lansoprazole (PMID 15010519)
- CYP2C19 protein results in increased hydroxylation of Lansoprazole (PMID 11829200, 12975331, 8627562)
- CYP2C19 protein results in increased metabolism of Lansoprazole (PMID 8930576)
- Famotidine inhibits the reaction [CYP2C19 gene affects the susceptibility to Lansoprazole] (PMID 15963082)
- Lansoprazole inhibits the reaction [CYP2C19 protein results in increased hydroxylation of Mephenytoin] (PMID 15258107)
- CYP2C8 protein affects the metabolism of Lansoprazole (PMID 7870052)
- CYP2C8 protein results in increased hydroxylation of Lansoprazole (PMID 8627562)
- CYP2C9 protein results in increased hydroxylation of Lansoprazole (PMID 12975331, 8627562)
- Lansoprazole inhibits the reaction [CYP2C9 protein results in increased hydroxylation of Diclofenac] (PMID 15258107)
- CYP3A4 protein affects the metabolism of Lansoprazole (PMID 15010519)
- CYP3A4 protein results in increased hydroxylation of Lansoprazole (PMID 12975331, 8627562)
- CYP3A4 protein results in increased metabolism of Lansoprazole (PMID 11829200, 12975331, 7870052)
- CYP3A5 affects the susceptibility to [Tacrolimus co-treated with Lansoprazole] (PMID 17377957)
- Lansoprazole inhibits the reaction [GSTP1 protein results in increased metabolism of 1-chloro-2,4-dinitrobenzene-glutathione conjugate] (PMID 23769903)
- 2-(4-morpholinyl)-8-phenyl-4H-1-benzopyran-4-one inhibits the reaction [Lansoprazole results in increased expression of HMOX1 mRNA] (PMID 19764090)
- Lansoprazole results in increased activity of and results in increased expression of HMOX1 protein (PMID 16712795)
- Lansoprazole inhibits the reaction [[Lipopolysaccharides co-treated with IFNG protein] results in increased expression of TNF protein] (PMID 19232345)
- Lansoprazole inhibits the reaction [SLC22A2 protein results in increased uptake of 4-(4-dimethylaminostyryl)-1-methylpyridinium] (PMID 21599003)
- [Lansoprazole results in decreased activity of SLC22A8 protein] which results in decreased uptake of Indican (PMID 36243147)

Effects on cell and tissue processes:
- Lansoprazole promotes the reaction [Immunoconjugates results in decreased cellular metabolic process], in Breast, Cell Line, Tumor (PMID 34871754)
- Lansoprazole promotes the reaction [Immunoconjugates results in decreased cellular metabolic process], in Stomach, Cell Line, Tumor (PMID 34871754)
- Lansoprazole promotes the reaction [Immunoconjugates results in decreased cellular metabolic process], in Ovary, Cell Line, Tumor (PMID 34871754)
